# Exon junction complex, EIF4A3-MLN51-MAGOH-Y14 (RNA-protein complex)

Organism: Homo sapiens

## Subunits
Protein CASC3 (CASC3, UniProt O15234). Core component of the splicing-dependent multiprotein exon junction complex (EJC) deposited at splice junctions on mRNAs. The EJC is a dynamic structure consisting of core proteins and several peripheral nuclear and cytoplasmic associated factors that join the complex only transiently either during EJC assembly or during subsequent mRNA metabolism. The EJC marks the position of the exon-exon junction in the mature mRNA for the gene expression machinery and the core components remain bound to spliced mRNAs throughout all stages of mRNA metabolism thereby influencing downstream processes including nuclear mRNA export, subcellular mRNA localization, translation efficiency and nonsense-mediated mRNA decay (NMD). Stimulates the ATPase and RNA-helicase activities of EIF4A3. Plays a role in the stress response by participating in cytoplasmic stress granules assembly and by favoring cell recovery following stress. Component of the dendritic ribonucleoprotein particles (RNPs) in hippocampal neurons. May play a role in mRNA transport. Binds spliced mRNA in sequence-independent manner, 20-24 nucleotides upstream of mRNA exon-exon junctions. Binds poly(G) and poly(U) RNA homopolymer.
Eukaryotic initiation factor 4A-III (EIF4A3, UniProt P38919), EC 3.6.4.13. ATP-dependent RNA helicase. Component of a splicing-dependent multiprotein exon junction complex (EJC) deposited at splice junction on mRNAs. The EJC is a dynamic structure consisting of a few core proteins and several more peripheral nuclear and cytoplasmic associated factors that join the complex only transiently either during EJC assembly or during subsequent mRNA metabolism. Core components of the EJC, that remains bound to spliced mRNAs throughout all stages of mRNA metabolism, functions to mark the position of the exon-exon junction in the mature mRNA and thereby influences downstream processes of gene expression including mRNA splicing, nuclear mRNA export, subcellular mRNA localization, translation efficiency and nonsense-mediated mRNA decay (NMD). Constitutes at least part of the platform anchoring other EJC proteins to spliced mRNAs. Its RNA-dependent ATPase and RNA-helicase activities are induced by CASC3, but abolished in presence of the MAGOH/RBM8A heterodimer, thereby trapping the ATP-bound EJC core onto spliced mRNA in a stable conformation. The inhibition of ATPase activity by the MAGOH/RBM8A heterodimer increases the RNA-binding affinity of the EJC. Involved in translational enhancement of spliced mRNAs after formation of the 80S ribosome complex. Binds spliced mRNA in sequence-independent manner, 20-24 nucleotides upstream of mRNA exon-exon junctions. Shows higher affinity for single-stranded RNA in an ATP-bound core EJC complex than after the ATP is hydrolyzed.
Protein mago nashi homolog (MAGOH, UniProt P61326). Core component of the splicing-dependent multiprotein exon junction complex (EJC) deposited at splice junctions on mRNAs. The EJC is a dynamic structure consisting of core proteins and several peripheral nuclear and cytoplasmic associated factors that join the complex only transiently either during EJC assembly or during subsequent mRNA metabolism. The EJC marks the position of the exon-exon junction in the mature mRNA for the gene expression machinery and the core components remain bound to spliced mRNAs throughout all stages of mRNA metabolism thereby influencing downstream processes including nuclear mRNA export, subcellular mRNA localization, translation efficiency and nonsense-mediated mRNA decay (NMD). The MAGOH-RBM8A heterodimer inhibits the ATPase activity of EIF4A3, thereby trapping the ATP-bound EJC core onto spliced mRNA in a stable conformation. The MAGOH-RBM8A heterodimer interacts with the EJC key regulator WIBG/PYM leading to EJC disassembly in the cytoplasm and translation enhancement of EJC-bearing spliced mRNAs by recruiting them to the ribosomal 48S preinitiation complex. Involved in the splicing modulation of BCL2L1/Bcl-X (and probably other apoptotic genes); specifically inhibits formation of proapoptotic isoforms such as Bcl-X(S); the function is different from the established EJC assembly.
RNA-binding protein 8A (RBM8A, UniProt Q9Y5S9). Core component of the splicing-dependent multiprotein exon junction complex (EJC) deposited at splice junctions on mRNAs. The EJC is a dynamic structure consisting of core proteins and several peripheral nuclear and cytoplasmic associated factors that join the complex only transiently either during EJC assembly or during subsequent mRNA metabolism. The EJC marks the position of the exon-exon junction in the mature mRNA for the gene expression machinery and the core components remain bound to spliced mRNAs throughout all stages of mRNA metabolism thereby influencing downstream processes including nuclear mRNA export, subcellular mRNA localization, translation efficiency and nonsense-mediated mRNA decay (NMD). The MAGOH-RBM8A heterodimer inhibits the ATPase activity of EIF4A3, thereby trapping the ATP-bound EJC core onto spliced mRNA in a stable conformation. The MAGOH-RBM8A heterodimer interacts with the EJC key regulator WIBG/PYM leading to EJC disassembly in the cytoplasm and translation enhancement of EJC-bearing spliced mRNAs by recruiting them to the ribosomal 48S preinitiation complex. Its removal from cytoplasmic mRNAs requires translation initiation from EJC-bearing spliced mRNAs. Associates preferentially with mRNAs produced by splicing. Does not interact with pre-mRNAs, introns, or mRNAs produced from intronless cDNAs. Associates with both nuclear mRNAs and newly exported cytoplasmic mRNAs. The MAGOH-RBM8A heterodimer is a component of the nonsense mediated decay (NMD) pathway. Involved in the splicing modulation of BCL2L1/Bcl-X (and probably other apoptotic genes); specifically inhibits formation of proapoptotic isoforms such as Bcl-X(S); the function is different from the established EJC assembly.